4 reactions in ModelSEED biochemistry, ordered through shared intermediates.

1. dTTP:alpha-D-glucose-1-phosphate thymidylyltransferase (rxn01675): H+ + Glucose-1-phosphate + TTP <=> PPi + dTDPglucose. EC 2.7.7.24; dG'0 0.2 +/- 0.0 kcal/mol (openTECR)
2. dTDPglucose 4,6-hydro-lyase (rxn01997): dTDPglucose => H2O + dTDP-4-oxo-6-deoxy-D-glucose. EC 4.2.1.46; dG'0 -9.4 +/- 0.8 kcal/mol (eQuilibrator)
3. dTDP-4-amino-4,6-dideoxy-D-glucose:2-oxoglutarate aminotransferase (rxn01999): 2-Oxoglutarate + dTDP-4-amino-4,6-dideoxy-D-glucose <=> L-Glutamate + dTDP-4-oxo-6-deoxy-D-glucose. EC 2.6.1.33; dG'0 -0.4 +/- 0.0 kcal/mol (openTECR)
4. acetyl-CoA:dTDP-4-amino-4,6-dideoxy-alpha-D-glucose N-acetyltransferase (rxn40061): Acetyl-CoA + dTDP-4-amino-4,6-dideoxy-D-glucose <=> CoA + H+ + dTDP-4-acetamido-4,6-dideoxy-D-glucose. EC 2.3.1.209; dG'0 -1.1 +/- 0.7 kcal/mol (eQuilibrator)

Name of this MetaCyc pathway: dTDP-N-acetylviosamine biosynthesis
Classes: dTDP-sugar Biosynthesis; Sugar Nucleotide Biosynthesis; Sugar Biosynthesis; Carbohydrate Biosynthesis
Contained in: superpathway of dTDP-glucose-derived O-antigen building blocks biosynthesis
Contains: dTDP-L-rhamnose biosynthesis